A drug

## Properties
Component: Riboflavin, Pyridoxine hydrochloride

## Efficacy
Anti-inflammatory, Supplement (vitamin B2, B6)

The drug described above: Riboflavin and pyridoxine hydrochloride
KEGG drug D04937
Also called: Bifuroxin (TN)

## Classification
Therapeutic category of drugs in Japan > 3  Agents affecting metabolism > 31  Vitamins > 317  Multivitamin preparations > 3179  Others

## Comment
Therapeutic category: 3179
Product: D04937<JP>

## Cross-references
PubChem: 17398224
